# IFIT3
Organism: Homo sapiens
Identifier: O14879
Protein name: Interferon-induced protein with tetratricopeptide repeats 3

Regulation collected from pathway and interaction resources:
Signalling regulators without a cited paper, each activates IFIT3: IFNA1 [Wang]
IRF9 (Interferon regulatory factor 9) induces transcription of IFIT3 [ARACNe-GTEx, ExTRI, GEREDB, HOCOMOCO, JASPAR, TFactS, TRRUST, DoRothEA confidence A; PMID 19351818, 20137113, 20403236, 21056555]
STAT2 (Signal transducer and activator of transcription 2) induces transcription of IFIT3 [ENCODE-proximal, ExTRI, HOCOMOCO, ReMap, TFactS, TRRUST, DoRothEA confidence A; PMID 19351818, 20137113, 20403236, 21056555]
IRF1 (Interferon regulatory factor 1) induces transcription of IFIT3 [ARACNe-GTEx, ExTRI, GEREDB, HOCOMOCO, JASPAR, ReMap, TRRUST, DoRothEA confidence A; PMID 19351818, 20137113, 21056555]
STAT1 (Signal transducer and activator of transcription 1-alpha/beta) induces transcription of IFIT3 [ARACNe-GTEx, ENCODE-proximal, ExTRI, GEREDB, PAZAR, TRRUST, DoRothEA confidence A; PMID 17050680, 17933493, 21056555]
IRF4 (Interferon regulatory factor 4) induces transcription of IFIT3 [ExTRI, NTNU.Curated; PMID 23804715]
REL (Proto-oncogene c-Rel) induces transcription of IFIT3 [ExTRI, NTNU.Curated; PMID 18715197]
SPI1 (Transcription factor PU.1) induces transcription of IFIT3 [DoRothEA-A, ExTRI, HTRI, HTRIdb, TRRUST, DoRothEA confidence A; PMID 21176776]
Binding partners, no direction known: DEUP1 [HPRD, IntAct, SPIKE; PMID 16189514, 25416956, 17145710]; IFIT1 [HINT, HPRD, IntAct, SPIKE; PMID 21642987, 29525521, 30833792, 16189514, 25416956, 27107012, 31515488]; IFIT1B [HINT, HuRI, IntAct; PMID 21642987, 32296183]; IFIT2 [HINT, HPRD, IntAct, SPIKE; PMID 21642987, 33961781, 16189514, 31515488]; IFIT3 [HINT, HPRD, IntAct, Lit-BM-17; PMID 21642987, 16189514, 21163940]; TMEM183A [HINT, HuRI, IntAct; PMID 30833792, 25416956, 32296183]; TPM3 [HINT, IntAct; PMID 25910212, 21516116]

Intercellular roles and location: intracellular